MNXR179949: Bc33

Reaction: diphosphate + C00458_biomass = dCTP
Not balanced or not checked.

The same reaction in each source database:
- ModelSEED rxn31634 (Bc33): dCTP = PPi + C00458_biomass
